ATP:NADH 2'-phosphotransferase
KEGG reaction R00105

[Equation]
ATP + NADH <=> ADP + NADPH

[Compounds]
  ATP (C00002, C10H16N5O13P3)
  NADH (C00004, C21H29N7O14P2)
  NADPH (C00005, C21H30N7O17P3)
  ADP (C00008, C10H15N5O10P2)

[Substrate-product pairs]
  ATP / ADP (RC00002)
  NADH / NADPH (RC00078)

[Enzymes]
  NADH kinase (EC 2.7.1.86)

[Cross-references]
  RHEA: 12263
